Elk3: innate immunity interactions
Curated in InnateDB. Organism: Mus musculus.

Egr1 interacts with Elk3 (physical association). unspecified method, PMID 11566878; chromatin immunoprecipitation assay, stem cell, embryo, PMID 19417216